Pathway figure: Genetics of Psychosis in Alzheimer Disease: A Review
Paper: Genetics of Psychosis in Alzheimer Disease: A Review. Mary Ann DeMichele-Sweet, et al. J Alzheimers Dis. 2010;19(3):761-780. PMC2942073, F1
Automatic matches of the figure's words to Homo sapiens gene names (unchecked): APOE, SORL1, COMT, NRG1, CHRNA7

Caption: Genes may modify the neurodegenerative process to result in the expression of psychosis in AD (Pathway A1). Some of these genes may similarly impact the neurodegenerative process in other diseases (Pathway A2). Modifier genes may also interact with environmentally or genetically driven abnormalities of neurodevelopment (e.g. velocardiofacial syndrome) or with normal neurodevelopmental processes (e.g. synaptic pruning during adolescence) resulting in an early life psychosis such as schizophrenia (Pathway A3). Three possible disease modifier genes are shown (CHRNA7, COMT, NRG1) based on data suggesting a role for each in the onset of schizophrenia and preliminary findings in AD+P (see text for more complete review of the evidence). Alternatively in Pathway B, there may be genes that predispose to the development of a subtype of Alzheimer disease in which psychotic symptoms are manifest. Two genes associated with increased risk for late-onset AD, APOE and SORL1, are shown. Available evidence, while subject to limitations reviewed in the text, does not support a role for APOE in AD+P development. SORL1 has not been studied.APOE: Apolipoprotein E; CHRNA7: α7 nicotinic acetylcholine receptor gene; COMT: Cathechol-O-methyltransferase; NRG1: Neuregulin-1; SORL1: Sortilin-related receptor.
